Curated chemical-gene interactions, Comparative Toxicogenomics Database
Organism: Aedes aegypti

Interactions in context:
- PARA protein affects the susceptibility to the compound (PMID 29064635)

Compound: flumethrin (MeSH C041392)
